Reaction catalysed:
- L-lysyl(36)-[histone H3] + 2 S-adenosyl-L-methionine = N(6),N(6)-dimethyl-L-lysyl(36)-[histone H3] + 2 S-adenosyl-L-homocysteine + 2 H(+)
Rhea reactions: L-lysyl(36)-[histone H3] + 2 S-adenosyl-L-methionine = N(6),N(6)-dimethyl-L-lysyl(36)-[histone H3] + 2 S-adenosyl-L-homocysteine + 2 H(+) (RHEA:60308)
Cofactors recorded on its proteins: Mg(2+) (1)

Swiss-Prot proteins (13 in 8 organisms):
- Arabidopsis thaliana (Mouse-ear cress): ATXR7 (F4K1J4)
- Bos taurus (Bovine): SETMAR (Q0VD24)
- Caenorhabditis elegans: mes-4 (Q9NH52), set-18 (Q8I4F7)
- Drosophila melanogaster (Fruit fly): NSD (Q8MT36)
- Homo sapiens (Human): NSD1 (Q96L73), NSD2 (O96028), SETMAR (Q53H47)
- Metarhizium robertsii (strain ARSEF 23 / ATCC MYA-3075) (Metarhizium anisopliae (strain ARSEF 23)): ASH1 (E9FAN1)
- Mus musculus (Mouse): Nsd1 (O88491), Nsd2 (Q8BVE8), Setmar (Q80UJ9)
- Rattus norvegicus (Rat): Setmar (Q5I0M0)

This is EC 2.1.1.357, [histone H3]-lysine(36) N-dimethyltransferase.
Class: Transferases (EC 2.-.-.-) > Transferring one-carbon groups (EC 2.1.-.-) > Methyltransferases (EC 2.1.1.-)
Comments:
- This entry describes a group of metazoan enzymes that catalyze two successive methylations of lysine(36) of histone H3 (H3K36), forming mono- and dimethylated forms.
- These modifications influence the binding of chromatin-associated proteins.
- The product can be further methylated to the trimethyl form by EC 2.1.1.358.
- The yeast SET2 enzyme can catalyze all three methylations (see EC 2.1.1.359).
